Organism: Corynebacterium jeikeium (strain K411)

Member: Formate--tetrahydrofolate ligase, gene fhs (jk0881), UniProt Q4JVW2, EC 6.3.4.3
  (6S)-5,6,7,8-tetrahydrofolate + formate + ATP = (6R)-10-formyltetrahydrofolate + ADP + phosphate [RHEA:20221]
  Evidence for the pathway: by sequence model
Member: Bifunctional protein FolD, gene folD (jk1697), UniProt Q4JTI3, EC 1.5.1.5, 3.5.4.9
  (6R)-5,10-methylene-5,6,7,8-tetrahydrofolate + NADP(+) = (6R)-5,10-methenyltetrahydrofolate + NADPH [RHEA:22812]
  (6R)-5,10-methenyltetrahydrofolate + H2O = (6R)-10-formyltetrahydrofolate + H(+) [RHEA:23700]
  Function: Catalyzes the oxidation of 5,10-methylenetetrahydrofolate to 5,10-methenyltetrahydrofolate and then the hydrolysis of 5,10-methenyltetrahydrofolate to 10-formyltetrahydrofolate.
  Evidence for the pathway: by sequence model
Member: Serine hydroxymethyltransferase, gene glyA (jk1465), UniProt Q4JU69, EC 2.1.2.1
  (6R)-5,10-methylene-5,6,7,8-tetrahydrofolate + glycine + H2O = (6S)-5,6,7,8-tetrahydrofolate + L-serine [RHEA:15481]
  Cofactors: pyridoxal 5'-phosphate
  Location: Cytoplasm
  Function: Catalyzes the reversible interconversion of serine and glycine with tetrahydrofolate (THF) serving as the one-carbon carrier. This reaction serves as the major source of one-carbon groups required for the biosynthesis of purines, thymidylate, methionine, and other important biomolecules. Also exhibits THF-independent aldolase activity toward beta-hydroxyamino acids, producing glycine and aldehydes, via a retro-aldol mechanism.
  Evidence for the pathway: by sequence model

Pathway: tetrahydrofolate interconversion (one-carbon metabolism) in Corynebacterium jeikeium (strain K411).
